FRYL (Homo sapiens): relations recorded in Comparative Toxicogenomics Database
This database curates links between chemicals and genes. Its gene-to-gene pairs are inferred by rule, often only because both genes are linked to the same chemical, so the cited papers may not show a direct effect.

FRYL has its state changed by AQP7 [PMID 11972053, 32406909]; AQP9 [PMID 11972053, 19341753, 32406909]; AS3MT [PMID 28537708, 32406909]; CTSL [PMID 23968587, 32406909]; GSTO1 [PMID 16930657, 32406909]; PNP [PMID 12928150, 19248796, 32406909]; SLCO1B1 [PMID 16479312, 32406909].
FRYL is affected by (-)-epigallocatechin 3-gallate [PMID 22079256]; 17beta-hydroxy-5alpha-androstan-3-one [PMID 29581250]; FR900359 [PMID 37730182]; aflatoxin B1 [PMID 30157460]; aristolochic acid A [PMID 33212167]; arsenite(3-) [PMID 32406909]; benzo[a]pyrene [PMID 20064835, 27901495]; benzo[a]pyrene diol epoxide I [PMID 19150397, 20382639]; caffeine [PMID 35688186]; cisplatin [PMID 27392435, 27594783]; doxorubicin [PMID 29803840]; geldanamycin [PMID 26705709]; ivermectin [PMID 32959892]; lead(0) [PMID 28903495]; methotrexate [PMID 24449571]; paracetamol [PMID 22230336, 33387578]; potassium chromate [PMID 22079256]; valproic acid [PMID 23179753].
FRYL is in a complex with G3BP1.